Vitamin B6 metabolism in Haemonchus contortus
Subsystem of Haecon_GEMv05, a genome-scale metabolic model of Haemonchus contortus. It holds 8 reactions and 10 genes.

- ATP + pyridoxamine → ADP + H+ + pyridoxamine-phosphate in the cytosol. ATP:pyridoxal 5'-phosphotransferase (EC 2.7.1.35), encoded by V3C99_003608. PMID 6088736.
- H2O + O2 + pyridoxamine-phosphate → H+ + H2O2 + NH3 + pyridoxal-phosphate in the cytosol. pyridoxamine-5'-phosphate:oxygen oxidoreductase (deaminating) (EC 1.4.3.5), encoded by V3C99_001796. PMID 6088736, 9601034.
- H2O + pyridoxal-phosphate → Pi + pyridoxal in the cytosol. pyridoxal-5'-phosphate phosphohydrolase (EC 3.1.3.74), encoded by V3C99_000755 or V3C99_000756 or V3C99_000765 or V3C99_000952 or V3C99_002683 or V3C99_005035 or V3C99_005078 or V3C99_018984. PMID 1322411, 14522954.
- ATP + pyridoxal → ADP + H+ + pyridoxal-phosphate in the cytosol. ATP:pyridoxal 5'-phosphotransferase (EC 2.7.1.35), encoded by V3C99_003608. PMID 6088736.
- H2O2 + pyridoxal ⇌ O2 + pyridoxine in the cytosol. pyridoxine:oxygen oxidoreductase (deaminating) (EC 1.1.3.12, 1.4.3.5), encoded by V3C99_001796. PMID 6088736, 9601034.
- ATP + pyridoxine → ADP + H+ + pyridoxine-phosphate in the cytosol. ATP:pyridoxine 5'-phosphotransferase (EC 2.7.1.35), encoded by V3C99_003608. PMID 6088736.
- O2 + pyridoxine-phosphate → H2O2 + pyridoxal-phosphate in the cytosol. pyridoxine 5'-phosphate:oxygen oxidoreductase (EC 1.4.3.5), encoded by V3C99_001796. PMID 6088736, 9601034.
- H2O + O2 + pyridoxamine → H+ + H2O2 + NH3 + pyridoxal in the cytosol. pyridoxamine:oxygen oxidoreductase (deaminating) (EC 1.4.3.5), encoded by V3C99_001796. PMID 6088736, 9601034.